ACTL8 (Homo sapiens): relations recorded in Comparative Toxicogenomics Database
Pathway Commons computed the links between genes from records about chemicals. Many just mean that two genes share a chemical or a treatment in the cited papers.

ACTL8 has its expression controlled by TP53 [PMID 15016801].
ACTL8 is affected by 17beta-estradiol [PMID 31614463]; 5-fluorouracil; CGP 52608 [PMID 28238834]; aflatoxin B1 [PMID 27153756]; benzo[a]pyrene [PMID 27901495, 32234424]; niclosamide [PMID 36318118]; paracetamol [PMID 29067470]; silicon dioxide [PMID 25895662]; triclosan [PMID 30510588]; valproic acid [PMID 29154799].
ACTL8 is in a complex with RORA.